SynGO synapse annotation of Arc
Organism: Rattus norvegicus
Type: Gene Ontology causal activity model
Rationale: Fig.5: "Arc and Endophilin Associate with Endosomes in Neurons" - "When co-expressed, Arc and endophilin 3 co-localized in puncta along the length of dendrites (Figure 5A). Thus, Arc redistributes to endophilin puncta in neurons. In addition, internalized GluR1 co-localized with endophilin 3 puncta (Figure 5B), suggesting that these puncta are receptor trafficking vesicles. Arc-endophilin vesicles also co-localized with endocytosed transferrin (Figure 5C), further suggesting that these are trafficking endosomes.". Experimental description: - Species of neurons not stated in the paper, but traced back to PMID:861729: "Rat hippocampal neurons in dispersed cell culture"

Annotated activities:
1. activity of Arc [cell-based assay, confocal microscopy, over expression analysis: PMID 17088211]
   occurs in: postsynaptic endosome (part of glutamatergic synapse (part of hippocampal formation)) [PMID 17088211]

Gene products: Arc